3,5-Dihydroxybiphenyl (cpd20997) in ModelSEED biochemistry

formula C12H10O2, charge 0, mass 186.0; SMILES Oc1cc(O)cc(-c2ccccc2)c1; InChIKey UAVUNEWOYVVSEF-UHFFFAOYSA-N

Synonyms: 3,5-Biphenyldiol; 5-Phenylresorcinol; biphenyl-3,5-diol

KEGG C19750; MetaCyc CPD-8991; ChEBI 52069

Formed in:
- 3 H+ + 3 Malonyl-CoA + Benzoyl-CoA => 4 CoA + 4 CO2 + 3,5-Dihydroxybiphenyl (rxn16463, EC 2.3.1.177)
Consumed in:
- S-Adenosyl-L-methionine + 3,5-Dihydroxybiphenyl <=> S-Adenosyl-homocysteine + H+ + 3-hydroxy-5-methoxybiphenyl (rxn46163)